# (13Z,16Z,19Z,22Z,25Z)-Octacosapentaenoyl-CoA
KEGG compound C21951

Properties:
- Formula: C49H80N7O17P3S
- Exact mass: 1163.4544
- Mol weight: 1164.18

Pathways:
- Biosynthesis of unsaturated fatty acids (map01040)
- Fatty acid metabolism (map01212)

Classification:
- Lipids > FA  Fatty acyls > FA07 Fatty esters > FA0705 Fatty acyl CoAs

Cross-references:
- PubChem: 376218984
